AI5_ALPHA (SGD:S000007265)
Organism: Saccharomyces cerevisiae S288C
Type: Gene Ontology causal activity model

Annotated activities:
- AI5_ALPHA has endonuclease activity [PMID 1314207]
- AI5_ALPHA acts in movement of group I intron [PMID 1314207]
Other statements:
- AI5_ALPHA (located in mitochondrion) [PMID 9872396]